ModelSEED biochemistry: EC 1.4.-

3 reactions.

rxn03865 | R05585 | 3 H+ + Anthranilyl-CoA <=> NH3 + Benzoyl-CoA | EC 1.4.-.-; KEGG R05585; MetaCyc AMBENCOATHAUERA-RXN; not balanced as written (CI:-2)
rxn04667 | R06852 | H2O + p-Aminophenol <=> NH3 + H+ + Chinone | EC 1.4.-.-; KEGG R06852; not balanced as written (CI:2)
rxn07548 | R07734 | 2 H+ + o-Hydroxylaminobenzoate => H2O + Anthranilate | EC 1.4.-.-; KEGG R07734; not balanced as written (CI:-2)